MNXR166477: reaction in the MetaNetX namespace

Reaction: S-adenosyl-L-homocysteine + Co-precorrin-4 = S-adenosyl-L-methionine + Co-precorrin-3
Mass and charge balanced.

The same reaction in each source database:
- Rhea 26273: Co-precorrin-3 + S-adenosyl-L-methionine = Co-precorrin-4 + S-adenosyl-L-homocysteine
